Caption: Summary of BLV and HTLV-1 genes and their precursors and proteins produced (structural and enzymatic). Gene: Gag, Precursor: Pr44gag, Proteins: P15/MA (bind the genomic viral RNA - interact with the lipid bilayer of the viral membrane - proteolytically processed to generate three fragments: p10, a seven amino acids product, and p4) - P12/NC (Tightly bind to the packaged genomic RNA) - P24/CA (The major constituent of the capsid (CA) of BLV virions - The major target for the host immune response). Gene: Pro (Prt), Precursor: pr66gag-prt, Proteins: p14/Prt (Protease). Gene: Pol, Precursor: Pr145, Proteins: P80/RT+IN (contains all of the tryptic peptides of the gag-protease precursor - encodes reverse transcriptase (RT), (RNA dependent DNA polymerase). Gene: Env, Precursor: Pr72env, Proteins: Gp51/SU (The extracellular SU is very immunogenic, a useful tool for diagnostics and vaccine development) - Gp30/TM (The TM transmembrane protein is a key factor in cell fusion during transmission and is involved in signal transduction via immunoreceptor tyrosine-based activation motifs (ITAM) present in the cytoplasmic tail). Gene: pX, Precursor: Tax ORF, Proteins: Tax (p34) (Transcriptional activator of viral expression - target of the host immune response with T and B epitopes - Oncogenic potential - Activation of NF-kappa B (NF-κB) pathway - Inhibition of DNA repair of oxidative damage, increase accumulation of mutations in cellular DNA - Induction of DNA damage, cellular senescence and apoptosis - directly binds to tristetraprolin (TTP), a post-transcriptional modulator of TNFα expression – regulate many cellular proteins by direct binding) - Rex (p18) (Nuclear export of viral mRNAs - post-transcriptional regulation) - R3 (p5) (The maintenance of high viral load) - p12I (Maintenance of viral infectivity - Activation of nuclear factor of activated T cells (NFAT) pathway) - G4 (p11) like p13II (The maintenance of high viral load - Oncogenic potential) - p13II (Suppression of viral replication - Interaction with farnesyl pyrophosphate synthetase - Activation of Ras-mediated apoptosis) - p30II (Suppression of viral replication - Regulation of gene transcription by binding with p300 - Enhancement of Myc transforming potential) - HBZ (Inhibition of HTLV-1 transcription - suppression of the classical pathway of NF-κB - Enhancement of TGF-β signaling - Oncogenic potential)
Paper: The contribution of bovines to human health against viral infections. AbdulRahman A. Saied, et al. Environ Sci Pollut Res Int. 2021;28(34):46999-47023. PMC8284698, F2
Pathway figure: Contribution of bovines to human health against viral infections
